Reaction class: C1b-C2x:*-*:C1y+C6a-C2x+C7x; C1y-C2x:O7x-*:C1b+C2y-C2x+C1z; C2x-C1b:*-*:C2y+C7x-C1z+C6a; C2y-C1z:*-O7x:C1a+C1y+C2x-C1a+C2x+C1b; O6a-O7x:*-C1z:C6a-C7x; O7x-O6a:C1y-*:C7x-C6a
KEGG reaction class RC01169 (atom-type changes at the reaction centre, the different atoms and the matched atoms)

[Substrate-product pairs]
* 3-Methylmuconolactone / 4-Methylmuconolactone

[Reactions]
* 4-Methylmuconolactone <=> 3-Methylmuconolactone (R04510)

[Pathways]
* Toluene degradation (rn00623)
* Microbial metabolism in diverse environments (rn01120)

[Orthologs]
* 4-carboxymethyl-4-methylbutenolide mutase [EC:5.4.99.14] (K29042)
